Class: enzyme

Ligands:
1. Approved drug: colchicine (inhibitor, inhibition; pKd 4.7; human; PMID 24272870)
2. Approved drug: fedratinib (inhibitor, inhibition; pKd 6.8; human; PMID 24584101)
3. apabetalone (antagonist; pIC50 7.4; human; PMID 24391744)
4. (+)-JQ1 (inhibitor, inhibition; pKd 7.3; human; PMID 20871596)
5. ARV-771 (inhibitor, inhibition; pKd 8.1; human; PMID 27274052)
6. BI-2536 (inhibitor, inhibition; pKd 7.4; human; PMID 24584101)
7. BMS-986158 (inhibitor, inhibition; pIC50 9.0; human; PMID 19821562)
8. BzT-7 (inhibitor, inhibition; pKd 6.2; human; PMID 22137933)
9. CPI-203 (inhibitor, inhibition; pIC50 7.4; human; PMID 22509028)
10. GSK852 (inhibitor, inhibition; pKd 5.5; human; PMID 34260229)
11. GSK852 (inhibitor, inhibition; pKd 9.0; human; PMID 34260229)
12. GW841819X (inhibitor, inhibition; pIC50 7.8; human; PMID 21568322)
13. I-BET151 (inhibitor, inhibition; pIC50 6.1; human; PMID 21964340)
14. I-BET282 (inhibitor, inhibition; pIC50 7.4; human; PMID 34387088)
15. LY 294002 (inhibitor, inhibition; pKd 5.7; human; PMID 24533473)
16. MS417 (inhibitor, inhibition; pIC50 7.5; human; PMID 22645123)
17. MS436 (inhibitor, inhibition; pKi 7.3-7.5; human; PMID 24144283)
18. MZ1 (inhibitor, binding; pKd 7.6; human; PROTAC degrader; PMID 28595007)
19. N-methyl-2-pyrrolidone (inhibitor, inhibition; pIC50 2.2; human; PMID 24813887)
20. NHWD-870 (inhibitor, inhibition; pIC50 8.6; human; PMID 32286255)
21. PFI-1 (inhibitor, inhibition; pIC50 6.7; human; PMID 23095041)
22. TEC4 (inhibitor, binding; human; ByeTAC degrader; PMID 40252035)
23. WNY0824 (inhibitor, inhibition; pIC50 7.0; human; PMID 32088495)
24. XD1 (inhibitor, inhibition; pKd 4.3; human; PMID 24272870)
25. XD14 (inhibitor, inhibition; pKd 6.8; human; PMID 24272870)
26. XY-06-007 (inhibitor, inhibition; pIC50 6.6; human; PMID 34700270)
27. amredobresib (inhibitor, inhibition; pIC50 7.1; human)
28. compound 1 [PMID: 25408830] (inhibitor, inhibition; pIC50 4.1; human; PMID 25408830)
29. compound 11h [PMID: 29808961] (inhibitor, inhibition; pIC50 7.6; human; PMID 29808961)
30. compound 15 [Hay et al., 2013] (inhibitor, inhibition; pIC50 5.9; human)
31. compound 2 [PMID: 25408830] (inhibitor, inhibition; pIC50 6.7; human; PMID 25408830)
32. compound 25ap [PMID: 37796543] (inhibitor, inhibition; pIC50 9.0; human; PMID 37796543)
33. compound 3 [PMID: 25408830] (inhibitor, inhibition; pIC50 7.1; human; PMID 25408830)
34. compound 36 [PMID: 24000170] (inhibitor, inhibition; pIC50 6.2; human; PMID 24000170)
35. compound 38 [PMID: 24000170] (inhibitor, inhibition; pIC50 6.5; human; PMID 24000170)
36. compound 4d [PMID: 21851057] (inhibitor, inhibition; pIC50 5.3; human; PMID 21851057)
37. compound 6 [PMID: 30125504] (inhibitor, inhibition; pIC50 5.6; human; PMID 30125504)
38. compound 7d [PMID: 25703523] (inhibitor, inhibition; pKd 5.3; human; PMID 25703523)
39. compound 9 [PMID: 23517011] (inhibitor, inhibition; pIC50 6.4; human; PMID 23517011)
40. dBET6 (inhibitor, inhibition; pIC50 7.8; human; PMID 28673542)
41. dual [this target]/PLK1 inhibitor 23 (inhibitor, inhibition; pIC50 7.6; human; PMID 30125504)
42. isoxazole azepine compound 3 (inhibitor, inhibition; pIC50 7.6; human; PMID 24900758)
43. mivebresib (inhibitor, inhibition; pKi 8.5-8.9; human)
44. molibresib (inhibitor, inhibition; pEC50 6.2; human; PMID 21568322)
45. molibresib (inhibitor, inhibition; pIC50 7.4; human; PMID 21568322)
46. pelabresib (inhibitor, inhibition; pIC50 7.4; human; PMID 26815195)
47. repibresib (inhibitor, binding; pKd 8.0; human)
48. zavabresib (inhibitor, inhibition; pIC50 8.4; human; PMID 32717030)

Target: bromodomain containing 4
Family: Bromodomain kinase (BRDK) family
Genes: human BRD4; mouse Brd4; rat Brd4